TMPRSS13 (Homo sapiens): relations recorded in Comparative Toxicogenomics Database
Pathway Commons computed the links between genes from records about chemicals. Many just mean that two genes share a chemical or a treatment in the cited papers.

TMPRSS13 has its expression controlled by NOG [PMID 27188386]; TGFB1 [PMID 30165855].
TMPRSS13 is affected by 17beta-estradiol [PMID 30165855]; Aflatoxin B2 alpha [PMID 30157460]; CGP 52608 [PMID 28238834]; Lactic Acid [PMID 30851411]; benzo[a]pyrene [PMID 27901495, 30157460]; benzo[e]pyrene [PMID 30157460]; caffeine [PMID 35688186]; carbamazepine [PMID 25979313]; dorsomorphin [PMID 27188386]; menadione [PMID 20044591]; mercury dibromide [PMID 26272509, 27188386]; methapyrilene [PMID 30157460]; paracetamol [PMID 22230336]; valproic acid [PMID 24383497, 26272509, 27188386].
TMPRSS13 is in a complex with RORA.